A human gene variant entry

Variations:
  mutations; OmimVar: 120220

Networks:
  Cytoskeleton in muscle cells (nt06539)
  Integrin signaling (nt06548)

Diseases:
  Bethlem myopathy (H01340)
  Collagen VI myopathy (H01341)
  Ullrich disease (H01778)

This variant is COL6A1 mutation.
KEGG variant 1291v1, Homo sapiens
Type: Loss of function
Gene: COL6A1  collagen alpha-1(VI) chain precursor

References:
  Lamande SR et al. Reduced collagen VI causes Bethlem myopathy: a heterozygous COL6A1 nonsense mutation results in mRNA decay and functional haploinsufficiency. Hum Mol Genet 7:981-9 (1998) PMID:9580662
  Scacheri PC et al. Novel mutations in collagen VI genes: expansion of the Bethlem myopathy phenotype. Neurology 58:593-602 (2002) doi:10.1212/wnl.58.4.593
